OptFlux repository model iCyh755: Linoleic acid metabolism
Organism: an organism that the file does not name
1 reaction and 1 gene.
The model file names no subsystems; reactions are grouped by the subsystem or pathway that their identifiers have in BiGG, VMH, KEGG or MetaCyc, so a group may be only a fragment of its pathway.

1. Linoleate:oxygen 13-oxidoreductase (rxn02590), EC 1.13.11.33
   O2 + Linoleate -> 13(S)-HPODE  (cytosol)
   Genes: Cyan8802_3014